RHEA:80795: (S)-styrene oxide + H2O = (S)-styrene glycol

Left side:
- (S)-styrene oxide: CHEBI:51014; formula C8H8O, charge 0; SMILES c1ccc([C@H]2CO2)cc1
- H2O [water]: CHEBI:15377; formula H2O, charge 0; SMILES O
Right side:
- (S)-styrene glycol: CHEBI:231714; formula C8H10O2, charge 0; SMILES OC[C@@H](O)c1ccccc1
Reaction SMILES (left to right): C1=CC=C([C@H]2CO2)C=C1.[H]O[H]>>OC[C@@H](O)C1=CC=CC=C1
Status: approved, chemically balanced.
Gene Ontology function: GO:0004301 epoxide hydrolase activity
Specific form of: an epoxide + H2O = an ethanediol (RHEA:19037)

Enzymes curated in Swiss-Prot (1 proteins, 1 organisms):
- Caballeronia sordidicola (Burkholderia sordidicola): PAMC26510_32755, Epoxide hydrolase (A0A242M8J4; experimental; PMID:38423431)

Literature: PMID:38423431
